# Toll-like receptor 2 (TLR2, UniProt O60603)

Organism: Homo sapiens

## Regulation
[Toll-like receptor 1:Toll-like receptor 2:Toll/interleukin-1 receptor domain-containing adapter protein:Myeloid differentiation primary response protein MyD88] activates (+) Interleukin-1 receptor-associated kinase 4
[Toll-like receptor 2:Toll-like receptor 6:Toll/interleukin-1 receptor domain-containing adapter protein:Myeloid differentiation primary response protein MyD88] activates (+) Interleukin-1 receptor-associated kinase 4
HDL activates (+) Toll-like receptor 2

## Function
Cooperates with LY96 to mediate the innate immune response to bacterial lipoproteins and other microbial cell wall components. Cooperates with TLR1 or TLR6 to mediate the innate immune response to bacterial lipoproteins or lipopeptides (PubMed:21078852, PubMed:17889651). Acts via MYD88 and TRAF6, leading to NF-kappa-B activation, cytokine secretion and the inflammatory response. May also activate immune cells and promote apoptosis in response to the lipid moiety of lipoproteins (PubMed:10426995, PubMed:10426996). Recognizes mycoplasmal macrophage-activating lipopeptide-2kD (MALP-2), soluble tuberculosis factor (STF), phenol-soluble modulin (PSM) and B.burgdorferi outer surface protein A lipoprotein (OspA-L) cooperatively with TLR6 (PubMed:11441107). Stimulation of monocytes in vitro with M.tuberculosis PstS1 induces p38 MAPK and ERK1/2 activation primarily via this receptor, but also partially via TLR4 (PubMed:16622205). MAPK activation in response to bacterial peptidoglycan also occurs via this receptor (PubMed:16622205). Acts as a receptor for M.tuberculosis lipoproteins LprA, LprG, LpqH and PstS1, some lipoproteins are dependent on other coreceptors (TLR1, CD14 and/or CD36); the lipoproteins act as agonists to modulate antigen presenting cell functions in response to the pathogen (PubMed:19362712). M.tuberculosis HSP70 (dnaK) but not HSP65 (groEL-2) acts via this protein to stimulate NF-kappa-B expression (PubMed:15809303). Recognizes M.tuberculosis major T-antigen EsxA (ESAT-6) which inhibits downstream MYD88-dependent signaling (shown in mouse) (By similarity). Forms activation clusters composed of several receptors depending on the ligand, these clusters trigger signaling from the cell surface and subsequently are targeted to the Golgi in a lipid-raft dependent pathway. Forms the cluster TLR2:TLR6:CD14:CD36 in response to diacylated lipopeptides and TLR2:TLR1:CD14 in response to triacylated lipopeptides (PubMed:16880211). Required for normal uptake of M.tuberculosis, a process that is inhibited by M.tuberculosis LppM (By similarity).